Feist2007_EcMetabol_flux1 (BioModels MODEL3023609334): Murein Biosynthesis
Organism: Escherichia coli
15 reactions and 9 genes.

1. murein polymerizing transglycosylase (MPTG)
   2 Undecaprenyl diphospho N acetylmuramoyl N acetylglucosamine L ala D glu meso 2 6 diaminopimeloyl D ala D ala [cytosol] => 2 H [cytosol] + 2 Undecaprenyl diphosphate [cytosol] + two linked disacharide pentapeptide murein units uncrosslinked middle of chain [periplasm]
   Genes: pbpC or mrcB or mrcA

2. murein crosslinking transpeptidase 1A A2pm D ala periplasm (MCTP1App)
   two linked disacharide pentapeptide murein units uncrosslinked middle of chain => D Alanine + two disacharide linked murein units pentapeptide crosslinked tetrapeptide A2pm D ala middle of chain  (periplasm)
   Genes: ftsI or mrdA or mrcB or mrcA

3. murein D D carboxypeptidase murein5px4p periplasm (MDDCP1pp), EC 3.4.16.4
   H2O + two disacharide linked murein units pentapeptide crosslinked tetrapeptide A2pm D ala middle of chain => D Alanine + two disacharide linked murein units tetrapeptide corsslinked tetrapeptide A2pm D ala middle of chain  (periplasm)
   Genes: dacA or dacB or dacC or dacD

4. murein L D carboxypeptidase murein5px4p periplasm (MLDCP1App), EC 3.4.17.13
   H2O + two disacharide linked murein units pentapeptide crosslinked tetrapeptide A2pm D ala middle of chain => D Alanyl D alanine + two disacharide linked murein units tripeptide crosslinked tetrapeptide A2pm D ala middle of chain  (periplasm)

5. murein crosslinking transpeptidase 1B A2pm A2pm periplasm (MCTP1Bpp)
   two linked disacharide pentapeptide murein units uncrosslinked middle of chain => D Alanyl D alanine + two disacharide linked murein units pentapeptide corsslinked tripeptide A2pm A2pm middle of chain  (periplasm)
   Genes: mrcB or mrcA

6. murein L D carboxypeptidase murein5px3p periplasm (MLDCP3App), EC 3.4.17.13
   H2O + two disacharide linked murein units pentapeptide corsslinked tripeptide A2pm A2pm middle of chain => D Alanyl D alanine + two disacharide linked murein units tripeptide crosslinked tripeptide A2pm A2pm middle of chain  (periplasm)

7. murein D D carboxypeptidase murein5p5p periplasm (MDDCP3pp), EC 3.4.16.4
   H2O + two linked disacharide pentapeptide murein units uncrosslinked middle of chain => D Alanine + two linked disacharide pentapeptide and tetrapeptide murein units uncrosslinked middle of chain  (periplasm)
   Genes: dacA or dacB or dacC or dacD

8. murein D D carboxypeptidase murein5p4p periplasm (MDDCP4pp), EC 3.4.16.4
   H2O + two linked disacharide pentapeptide and tetrapeptide murein units uncrosslinked middle of chain => D Alanine + two linked disacharide tetrapeptide murein units uncrosslinked middle of chain  (periplasm)
   Genes: dacA or dacB or dacC or dacD

9. murein L D carboxypeptidase murein4p4p periplasm (MLDCP1Bpp), EC 3.4.17.13
   H2O + two linked disacharide tetrapeptide murein units uncrosslinked middle of chain => D Alanine + two linked disacharide tetrapeptide and tripeptide murein units uncrosslinked middle of chain  (periplasm)

10. murein L D carboxypeptidase murein4p3p periplasm (MLDCP2Bpp), EC 3.4.17.13
   H2O + two linked disacharide tetrapeptide and tripeptide murein units uncrosslinked middle of chain => D Alanine + two linked disacharide tripeptide murein units uncrosslinked middle of chain  (periplasm)

11. murein L D carboxypeptidase murein5p5p periplasm (MLDCP2App), EC 3.4.17.13
   H2O + two linked disacharide pentapeptide murein units uncrosslinked middle of chain => D Alanyl D alanine + two linked disacharide pentapeptide and tripeptide murein units uncrosslinked middle of chain  (periplasm)

12. murein D D carboxypeptidase murein5p3p periplasm (MDDCP5pp), EC 3.4.16.4
   H2O + two linked disacharide pentapeptide and tripeptide murein units uncrosslinked middle of chain => D Alanine + two linked disacharide tetrapeptide and tripeptide murein units uncrosslinked middle of chain  (periplasm)
   Genes: dacA or dacB or dacC or dacD

13. murein polymerizing transglycosylase 2 three linked units (MPTG2)
   Undecaprenyl diphospho N acetylmuramoyl N acetylglucosamine L ala D glu meso 2 6 diaminopimeloyl D ala D ala [cytosol] + two linked disacharide pentapeptide murein units uncrosslinked middle of chain [periplasm] => H [cytosol] + Undecaprenyl diphosphate [cytosol] + three linked disacharide pentapeptide murein units uncrosslinked middle of chain [periplasm]
   Genes: mrcB or pbpC or mrcA

14. murein crosslinking transpeptidase 1A A2pm D ala periplasm (MCTP2App)
   three linked disacharide pentapeptide murein units uncrosslinked middle of chain => 2 D Alanine + three disacharide linked murein units pentapeptide crosslinked tetrapeptide A2pm D ala tetrapeptide corsslinked tetrapeptide A2pm D ala middle of chain  (periplasm)
   Genes: ftsI or mrdA or mrcA or mrcB

15. murein D D carboxypeptidase murein5px4px4p periplasm (MDDCP2pp), EC 3.4.16.4
   H2O + three disacharide linked murein units pentapeptide crosslinked tetrapeptide A2pm D ala tetrapeptide corsslinked tetrapeptide A2pm D ala middle of chain => D Alanine + three disacharide linked murein units tetrapeptide crosslinked tetrapeptide A2pm D ala tetrapeptide corsslinked tetrapeptide A2pm D ala middle of chain  (periplasm)
   Genes: dacA or dacB or dacC or dacD

Genes: ftsI, mrdA, mrcB, mrcA, dacA, dacB, dacC, dacD, pbpC